ATP6V1G1: innate immunity interactions
Curated in InnateDB. Organism: Homo sapiens.

APP physically associates with ATP6V1G1 (physical association). protein array, PMID 21832049